BZO2H1 regulon
Arabidopsis thaliana, AGRIS AtRegNet

Regulator gene: AT4G02640, bZIP transcription factor family protein

Activated targets (1):
- SESA3 (AT4G27160), seed storage albumin 3: direct, Lara et al. 2003, PMID 12657652

Targets with no stated sign (1):
- AT4G28370, RING/U-box superfamily protein: direct, Taylor-Teeples et al. 2014, PMID 25533953
